IL21: pathway-derived functional interactions
Reactome functional interaction network. Organism: Homo sapiens.

IL21 acts on [catalysis] IRS1, IRS2, PIK3CB, SHC1, SLA2, SOS1, SOS2.
IL21 is functionally linked, without direction, to [same complex, shared input] CXCR1, CXCR2, IL10RA, IL11RA, IL12RB1, IL12RB2, IL13RA1, IL13RA2, IL20RA, IL21R, IL23A, IL2RA, IL2RB, IL2RG, IL3RA, IL4R, IL5RA, IL6ST, JAK1, JAK3, STAT1, STAT3, STAT4.